silica-calcium phosphate nanocomposite
Rattus norvegicus, Comparative Toxicogenomics Database, MeSH C499768

Interactions in context:
- [Selenium Oxides co-treated with silica-calcium phosphate nanocomposite] results in increased expression of BGLAP mRNA (PMID 17019725, 17034000)
- [Selenium Oxides co-treated with silica-calcium phosphate nanocomposite] results in increased expression of SPP1 mRNA (PMID 17019725)
